Fatty acid-binding protein, adipocyte (gene FABP4, UniProt P48035, BMDBP01884)

Organism: Bos taurus
Type: enzyme
General function: Involved in lipid binding
Specific function: Lipid transport protein in adipocytes. Binds both long chain fatty acids and retinoic acid. Delivers long-chain fatty acids and retinoic acid to their cognate receptors in the nucleus.

Associated metabolites
Retinoic acid; 9-cis-Retinoic acid; Retinoyl b-glucuronide; 13-cis-Retinoic acid